Corticosterone (part 2 of 2)
Mus musculus, Comparative Toxicogenomics Database, MeSH D003345

- TLR4 gene mutant form inhibits the reaction [[Permethrin co-treated with Pyridostigmine Bromide co-treated with Corticosterone] results in increased expression of PPARA mRNA] (PMID 29751049)
- Butyric Acid inhibits the reaction [[Permethrin co-treated with Pyridostigmine Bromide co-treated with Corticosterone] results in decreased expression of PPARG mRNA] (PMID 29751049)
- [Permethrin co-treated with Pyridostigmine Bromide co-treated with Corticosterone] results in decreased expression of PPARG mRNA (PMID 29751049)
- Cocaine promotes the reaction [PPP1R1B protein results in increased abundance of Corticosterone] (PMID 10516482)
- [Androgens deficiency affects the activity of PRKAR1A gene mutant form] which results in increased secretion of Corticosterone (PMID 29367455)
- Dexamethasone inhibits the reaction [PRKAR1A gene mutant form results in increased secretion of Corticosterone] (PMID 29367455)
- Dexamethasone inhibits the reaction [[PRKAR1A gene mutant form results in increased susceptibility to Androgens deficiency] which results in increased secretion of Corticosterone] (PMID 29367455)
- Dihydrotestosterone inhibits the reaction [[Androgens deficiency affects the activity of PRKAR1A gene mutant form] which results in increased secretion of Corticosterone] (PMID 29367455)
- Dihydrotestosterone inhibits the reaction [[PRKAR1A gene mutant form results in increased susceptibility to Androgens deficiency] which results in increased secretion of Corticosterone] (PMID 29367455)
- [PRKAR1A gene mutant form results in increased susceptibility to Androgens deficiency] which results in increased secretion of Corticosterone (PMID 29367455)
- 1-(6-((3-methoxyestra-1,3,5(10)-trien-17-yl)amino)hexyl)-1H-pyrrole-2,5-dione promotes the reaction [Corticosterone results in increased activity of PRKCA protein] (PMID 16581232)
- 2-(2-amino-3-methoxyphenyl)-4H-1-benzopyran-4-one promotes the reaction [Corticosterone results in increased activity of PRKCA protein] (PMID 16581232)
- Corticosterone inhibits the reaction [SLC22A27 protein alternative form results in increased uptake of Carnitine] (PMID 20332632)
- Butyric Acid inhibits the reaction [[Permethrin co-treated with Pyridostigmine Bromide co-treated with Corticosterone] results in increased expression of SLC2A1 mRNA] (PMID 29751049)
- [Permethrin co-treated with Pyridostigmine Bromide co-treated with Corticosterone] results in increased expression of SLC2A1 mRNA (PMID 29751049)
- TLR4 gene mutant form inhibits the reaction [[Permethrin co-treated with Pyridostigmine Bromide co-treated with Corticosterone] results in increased expression of SLC2A1 mRNA] (PMID 29751049)
- Butyric Acid inhibits the reaction [[Permethrin co-treated with Pyridostigmine Bromide co-treated with Corticosterone] results in increased expression of SLC2A4 mRNA] (PMID 29751049)
- [Permethrin co-treated with Pyridostigmine Bromide co-treated with Corticosterone] results in increased expression of SLC2A4 mRNA (PMID 29751049)
- TLR4 gene mutant form inhibits the reaction [[Permethrin co-treated with Pyridostigmine Bromide co-treated with Corticosterone] results in increased expression of SLC2A4 mRNA] (PMID 29751049)
- Edaravone inhibits the reaction [Corticosterone results in decreased expression of SLC6A15 mRNA] (PMID 31344373)
- Paroxetine inhibits the reaction [Corticosterone results in decreased expression of SLC6A15 mRNA] (PMID 31344373)
- Butyric Acid inhibits the reaction [[Permethrin co-treated with Pyridostigmine Bromide co-treated with Corticosterone] results in increased expression of SREBF1 mRNA] (PMID 29751049)
- [Permethrin co-treated with Pyridostigmine Bromide co-treated with Corticosterone] results in increased expression of SREBF1 mRNA (PMID 29751049)
- TLR4 gene mutant form inhibits the reaction [[Permethrin co-treated with Pyridostigmine Bromide co-treated with Corticosterone] results in increased expression of SREBF1 mRNA] (PMID 29751049)
- [Corticosterone co-treated with Isoflurophate] results in increased phosphorylation of STAT3 protein (PMID 28500787)
- [Corticosterone co-treated with O,O-diethyl O-3,5,6-trichloro-2-pyridyl phosphate] results in increased phosphorylation of STAT3 protein (PMID 28500787)
- Ascorbic Acid inhibits the reaction [Corticosterone results in decreased expression of SYN1 protein] (PMID 33872575)
- Ketamine inhibits the reaction [Corticosterone results in decreased expression of SYN1 protein] (PMID 33872575)
- Butyric Acid inhibits the reaction [[Permethrin co-treated with Pyridostigmine Bromide co-treated with Corticosterone] results in increased expression of TLR4 protein] (PMID 29751049)
- [Permethrin co-treated with Pyridostigmine Bromide co-treated with Corticosterone] results in increased expression of TLR4 protein (PMID 29751049)
- TLR4 gene mutant form inhibits the reaction [[Permethrin co-treated with Pyridostigmine Bromide co-treated with Corticosterone] results in increased expression of TLR5 protein] (PMID 29751049)
- Butyric Acid inhibits the reaction [[Permethrin co-treated with Pyridostigmine Bromide co-treated with Corticosterone] results in increased expression of TLR5 protein] (PMID 29751049)
- [Permethrin co-treated with Pyridostigmine Bromide co-treated with Corticosterone] results in increased expression of TLR5 protein (PMID 29751049)
- Butyric Acid inhibits the reaction [[Permethrin co-treated with Pyridostigmine Bromide co-treated with Corticosterone] results in increased expression of TNF mRNA] (PMID 29751049)
- [Corticosterone co-treated with Isoflurophate] results in increased expression of TNF mRNA (PMID 29846716)
- [Corticosterone co-treated with O,O-diethyl O-3,5,6-trichloro-2-pyridyl phosphate] results in increased expression of TNF mRNA (PMID 29846716)
- [Corticosterone co-treated with Physostigmine] results in increased expression of TNF mRNA (PMID 28500787, 29846716)
- [Corticosterone co-treated with Pyridostigmine Bromide] results in increased expression of TNF mRNA (PMID 28500787)
- Corticosterone promotes the reaction [Isoflurophate results in increased expression of TNF mRNA] (PMID 28500787)
- Corticosterone promotes the reaction [O,O-diethyl O-3,5,6-trichloro-2-pyridyl phosphate results in increased expression of TNF mRNA] (PMID 28500787)
- [Permethrin co-treated with Pyridostigmine Bromide co-treated with Corticosterone] results in increased expression of TNF mRNA (PMID 29751049)
- protosappanin A inhibits the reaction [Corticosterone results in increased expression of TSPO protein] (PMID 40054743)

Effects on cell and tissue processes:
- Corticosterone inhibits the reaction [Isoflurophate results in decreased acetylcholine catabolic process], in Corpus Striatum (PMID 29846716)
- Corticosterone inhibits the reaction [[Isoflurophate results in decreased acetylcholine catabolic process] which results in increased abundance of Acetylcholine], in Corpus Striatum (PMID 29846716)
- Corticosterone results in increased acetylcholine catabolic process, in Hippocampus (PMID 29846716)
- [Corticosterone results in increased acetylcholine catabolic process] which results in decreased abundance of Acetylcholine, in Hippocampus (PMID 29846716)
- [PRKAR1A gene mutant form results in increased activation of protein kinase A activity] which results in increased secretion of Corticosterone, in Plasma (PMID 29367455)
- Corticosterone affects adult locomotory behavior (PMID 31344373)
- Edaravone inhibits the reaction [Corticosterone affects adult locomotory behavior] (PMID 31344373)
- Paroxetine inhibits the reaction [Corticosterone affects adult locomotory behavior] (PMID 31344373)
- [Ethanol results in decreased C21-steroid hormone biosynthetic process] which results in decreased abundance of Corticosterone, in Adrenal Cortex (PMID 29524503)
- Corticosterone results in decreased cAMP biosynthetic process, in Hippocampus, Cell Line (PMID 22850435)
- Fendiline inhibits the reaction [Corticosterone results in decreased cell death], in Hippocampus (PMID 23770692)
- Corticosterone results in decreased cell differentiation, in Epidermis (PMID 1165448)
- 2-(3,4-dimethoxybenzyl)-7-(1-(1-hydroxyethyl)-4-phenylbutyl)-5-methylimidazo(5,1-f)(1,2,4)triazin-4 (3H)-one inhibits the reaction [Corticosterone results in decreased cell population proliferation], in Hippocampus, Cell Line (PMID 22850435)
- Corticosterone results in decreased cell population proliferation, in Hippocampus, Cell Line (PMID 22850435)
- KT 5823 inhibits the reaction [2-(3,4-dimethoxybenzyl)-7-(1-(1-hydroxyethyl)-4-phenylbutyl)-5-methylimidazo(5,1-f)(1,2,4)triazin-4 (3H)-one inhibits the reaction [Corticosterone results in decreased cell population proliferation]], in Hippocampus, Cell Line (PMID 22850435)
- Mifepristone inhibits the reaction [Corticosterone results in decreased cell population proliferation], in Hippocampus, Cell Line (PMID 22850435)
- Corticosterone promotes the reaction [[[1-Methyl-3-isobutylxanthine co-treated with INS1 protein] affects cellular lipid metabolic process] which results in increased abundance of Lipids], in 3T3-L1 Cells (PMID 34323617)
- Corticosterone promotes the reaction [[[Dexamethasone co-treated with 1-Methyl-3-isobutylxanthine co-treated with INS1 protein] affects cellular lipid metabolic process] which results in increased abundance of Lipids], in Skull, Bone Marrow, Stromal Cells, Cell Line (PMID 34323617)
- Corticosterone results in increased cellular response to DNA damage stimulus, in Prefrontal Cortex (PMID 31344373)
- 2-(3,4-dimethoxybenzyl)-7-(1-(1-hydroxyethyl)-4-phenylbutyl)-5-methylimidazo(5,1-f)(1,2,4)triazin-4 (3H)-one inhibits the reaction [Corticosterone results in decreased cGMP biosynthetic process], in Hippocampus, Cell Line (PMID 22850435)
- Corticosterone results in decreased cGMP biosynthetic process, in Hippocampus, Cell Line (PMID 22850435)
- Ascorbic Acid inhibits the reaction [Corticosterone results in increased dendritic spine development], in Dentate Gyrus (PMID 33872575)
- Corticosterone results in decreased dendritic spine development, in Dentate Gyrus (PMID 33872575)
- Corticosterone results in increased dendritic spine development, in Dentate Gyrus (PMID 33872575)
- Ketamine inhibits the reaction [Corticosterone results in increased dendritic spine development], in Dentate Gyrus (PMID 33872575)
- Corticosterone affects eating behavior (PMID 31344373)
- Edaravone inhibits the reaction [Corticosterone affects eating behavior] (PMID 31344373)
- Paroxetine inhibits the reaction [Corticosterone affects eating behavior] (PMID 31344373)
- Corticosterone inhibits the reaction [[Dexamethasone co-treated with 1-Methyl-3-isobutylxanthine co-treated with INS protein] results in increased fat cell differentiation], in 3T3-L1 Cells (PMID 32473317)
- Dexamethasone inhibits the reaction [[[IL10 protein co-treated with Lipopolysaccharides] affects hormone metabolic process] which results in decreased abundance of Corticosterone], in Serum (PMID 37177863)
- Dexamethasone inhibits the reaction [[Lipopolysaccharides affects hormone metabolic process] which results in decreased abundance of Corticosterone], in Serum (PMID 37177863)
- [[IL10 protein co-treated with Lipopolysaccharides] affects hormone metabolic process] which results in decreased abundance of Corticosterone, in Serum (PMID 37177863)
- [Lipopolysaccharides affects hormone metabolic process] which results in decreased abundance of Corticosterone, in Serum (PMID 37177863)
- TLR4 protein affects the reaction [[Lipopolysaccharides affects hormone metabolic process] which results in decreased abundance of Corticosterone], in Serum (PMID 37177863)
- TLR4 protein affects the reaction [TNFRSF1A protein affects the reaction [[[IL10 protein co-treated with Lipopolysaccharides] affects hormone metabolic process] which results in decreased abundance of Corticosterone]], in Serum (PMID 37177863)
- [TLR4 protein co-treated with TNFRSF1A protein] affects the reaction [[[IL10 protein co-treated with Lipopolysaccharides] affects hormone metabolic process] which results in decreased abundance of Corticosterone], in Serum (PMID 37177863)
- [TLR4 protein co-treated with TNFRSF1A protein] affects the reaction [[Lipopolysaccharides affects hormone metabolic process] which results in decreased abundance of Corticosterone], in Serum (PMID 37177863)
- TNFRSF1A protein affects the reaction [[[IL10 protein co-treated with Lipopolysaccharides] affects hormone metabolic process] which results in decreased abundance of Corticosterone], in Serum (PMID 37177863)
- TNFRSF1A protein affects the reaction [[Lipopolysaccharides affects hormone metabolic process] which results in decreased abundance of Corticosterone], in Serum (PMID 37177863)
- Butyric Acid inhibits the reaction [[Permethrin co-treated with Pyridostigmine Bromide co-treated with Corticosterone] results in decreased host-mediated regulation of intestinal microbiota composition], in Intestines (PMID 29751049)
- [Permethrin co-treated with Pyridostigmine Bromide co-treated with Corticosterone] results in decreased host-mediated regulation of intestinal microbiota composition, in Intestines (PMID 29751049)
- [2-chloroethyl ethyl sulfide affects metabolic process] which results in decreased abundance of Corticosterone, in Plasma (PMID 34534560)
- [[Benzo(a)pyrene co-treated with 4-(N-methyl-N-nitrosamino)-1-(3-pyridyl)-1-butanone] affects metabolic process] which affects the abundance of Corticosterone, in Feces (PMID 33939976)
- Amitriptyline inhibits the reaction [Corticosterone promotes the reaction [ASAH1 protein affects neurogenesis]], in Hippocampus (PMID 23770692)
- Amitriptyline inhibits the reaction [Corticosterone results in decreased neurogenesis], in Hippocampus (PMID 23770692)
- Corticosterone promotes the reaction [ASAH1 protein affects neurogenesis], in Hippocampus (PMID 23770692)
- Corticosterone results in decreased neurogenesis, in Hippocampus (PMID 23770692)
- Fendiline inhibits the reaction [Corticosterone results in decreased neurogenesis], in Hippocampus (PMID 23770692)
- Fluoxetine inhibits the reaction [Corticosterone promotes the reaction [ASAH1 protein affects neurogenesis]], in Hippocampus (PMID 23770692)
- Fluoxetine inhibits the reaction [Corticosterone results in decreased neurogenesis], in Hippocampus (PMID 23770692)
- Amitriptyline inhibits the reaction [Corticosterone results in increased neuron death], in Hippocampus (PMID 23770692)
- Corticosterone results in increased neuron death, in Hippocampus (PMID 23770692)
- Fluoxetine inhibits the reaction [Corticosterone results in increased neuron death], in Hippocampus (PMID 23770692)
- Amitriptyline inhibits the reaction [Corticosterone promotes the reaction [ASAH1 protein affects neuron maturation]], in Hippocampus (PMID 23770692)
- Amitriptyline inhibits the reaction [Corticosterone results in decreased neuron maturation], in Hippocampus (PMID 23770692)
- Corticosterone promotes the reaction [ASAH1 protein affects neuron maturation], in Hippocampus (PMID 23770692)
- Corticosterone results in decreased neuron maturation, in Hippocampus (PMID 23770692)
- Fluoxetine inhibits the reaction [Corticosterone promotes the reaction [ASAH1 protein affects neuron maturation]], in Hippocampus (PMID 23770692)
- Fluoxetine inhibits the reaction [Corticosterone results in decreased neuron maturation], in Hippocampus (PMID 23770692)
- [Nevirapine results in increased positive regulation of corticosterone secretion] which results in increased secretion of Corticosterone, in Serum, Liver, Spleen (PMID 38636494)
- [Corticosterone co-treated with Isoflurophate] results in increased positive regulation of inflammatory response, in Corpus Striatum (PMID 29846716)
- [Corticosterone co-treated with O,O-diethyl O-3,5,6-trichloro-2-pyridyl phosphate] results in increased positive regulation of inflammatory response, in Corpus Striatum (PMID 29846716)
- [Corticosterone co-treated with Physostigmine] results in increased positive regulation of inflammatory response, in Corpus Striatum (PMID 29846716)
- Butyric Acid inhibits the reaction [[Permethrin co-treated with Pyridostigmine Bromide co-treated with Corticosterone] results in increased protein localization to plasma membrane raft], in Intestine, Small (PMID 29751049)
- Butyric Acid inhibits the reaction [[Permethrin co-treated with Pyridostigmine Bromide co-treated with Corticosterone] results in increased protein localization to plasma membrane raft], in Liver (PMID 29751049)
- Butyric Acid inhibits the reaction [[[Permethrin co-treated with Pyridostigmine Bromide co-treated with Corticosterone] results in increased protein localization to plasma membrane raft] which affects the localization of TLR4 protein], in Intestine, Small (PMID 29751049)
- Butyric Acid inhibits the reaction [[[Permethrin co-treated with Pyridostigmine Bromide co-treated with Corticosterone] results in increased protein localization to plasma membrane raft] which affects the localization of TLR4 protein], in Liver (PMID 29751049)
- [Permethrin co-treated with Pyridostigmine Bromide co-treated with Corticosterone] results in increased protein localization to plasma membrane raft, in Intestine, Small (PMID 29751049)
- [Permethrin co-treated with Pyridostigmine Bromide co-treated with Corticosterone] results in increased protein localization to plasma membrane raft, in Liver (PMID 29751049)
- [[Permethrin co-treated with Pyridostigmine Bromide co-treated with Corticosterone] results in increased protein localization to plasma membrane raft] which affects the localization of TLR4 protein, in Intestine, Small (PMID 29751049)
- [[Permethrin co-treated with Pyridostigmine Bromide co-treated with Corticosterone] results in increased protein localization to plasma membrane raft] which affects the localization of TLR4 protein, in Liver (PMID 29751049)
- 1-(3-chlorophenyl)piperazine inhibits the reaction [Corticosterone affects regulation of feeding behavior] (PMID 28186389)
- 8-(5-(5-amino-2,4-dimethoxyphenyl)-5-oxopentyl)-1,3,8-triazaspiro(4.5)decane-2,4-dione inhibits the reaction [1-(3-chlorophenyl)piperazine inhibits the reaction [Corticosterone affects regulation of feeding behavior]] (PMID 28186389)
- Corticosterone affects regulation of feeding behavior (PMID 28186389)
- [[Air Pollutants results in increased abundance of Particulate Matter] which affects steroid metabolic process] which results in increased abundance of Corticosterone, in Urine (PMID 33241196)
- [[Air Pollutants results in increased abundance of Particulate Matter] which affects steroid metabolic process] which results in increased abundance of Corticosterone, in Plasma (PMID 33241196)
- [Podophyllotoxin affects steroid metabolic process] which results in increased abundance of Corticosterone, in Heart (PMID 39706312)
- Butyric Acid inhibits the reaction [[Permethrin co-treated with Pyridostigmine Bromide co-treated with Corticosterone] results in decreased triglyceride homeostasis], in Serum (PMID 29751049)
- Butyric Acid inhibits the reaction [[[Permethrin co-treated with Pyridostigmine Bromide co-treated with Corticosterone] results in decreased triglyceride homeostasis] which results in increased abundance of Triglycerides], in Serum (PMID 29751049)
- [Permethrin co-treated with Pyridostigmine Bromide co-treated with Corticosterone] results in decreased triglyceride homeostasis, in Serum (PMID 29751049)
- [[Permethrin co-treated with Pyridostigmine Bromide co-treated with Corticosterone] results in decreased triglyceride homeostasis] which results in increased abundance of Triglycerides, in Serum (PMID 29751049)
